Pathway: protein lipoylation via endogenous pathway
Organism: Lachancea thermotolerans (strain ATCC 56472 / CBS 6340 / NRRL Y-8284) (Yeast) (Kluyveromyces thermotolerans)

Class: Protein modification

Sub-pathway: protein N(6)-(lipoyl)lysine from octanoyl-[acyl-carrier-protein]
Step 2 of 2: Lipoyl synthase, mitochondrial, gene KLTH0D09548g, UniProt C5DGZ5, EC 2.8.1.8
  [[Fe-S] cluster scaffold protein carrying a second [4Fe-4S](2+) cluster] + N(6)-octanoyl-L-lysyl-[protein] + 2 oxidized [2Fe-2S]-[ferredoxin] + 2 S-adenosyl-L-methionine + 4 H(+) = [[Fe-S] cluster scaffold protein] + N(6)-[(R)-dihydrolipoyl]-L-lysyl-[protein] + 4 Fe(3+) + 2 hydrogen sulfide + 2 5'-deoxyadenosine + 2 L-methionine + 2 reduced [2Fe-2S]-[ferredoxin] [RHEA:16585]
  Cofactors: [4Fe-4S] cluster
  Location: Mitochondrion
  Evidence for the pathway: by sequence model
